Pathway: UDP-N-acetyl-alpha-D-glucosamine biosynthesis
Organism: Pectobacterium carotovorum subsp. carotovorum (strain PC1)

Class: Nucleotide-sugar biosynthesis

Sub-pathway: N-acetyl-alpha-D-glucosamine 1-phosphate from alpha-D-glucosamine 6-phosphate (route II)
Step 2 of 2: Bifunctional protein GlmU, gene glmU (PC1_4260), UniProt C6DJH5, EC 2.7.7.23, 2.3.1.157
  alpha-D-glucosamine 1-phosphate + acetyl-CoA = N-acetyl-alpha-D-glucosamine 1-phosphate + CoA + H(+) [RHEA:13725]
  N-acetyl-alpha-D-glucosamine 1-phosphate + UTP + H(+) = UDP-N-acetyl-alpha-D-glucosamine + diphosphate [RHEA:13509]
  Cofactors: Mg(2+)
  Location: Cytoplasm
  Evidence for the pathway: by sequence model

Sub-pathway: UDP-N-acetyl-alpha-D-glucosamine from N-acetyl-alpha-D-glucosamine 1-phosphate
Step 1 of 1: Bifunctional protein GlmU, gene glmU (PC1_4260), UniProt C6DJH5, EC 2.7.7.23, 2.3.1.157
  alpha-D-glucosamine 1-phosphate + acetyl-CoA = N-acetyl-alpha-D-glucosamine 1-phosphate + CoA + H(+) [RHEA:13725]
  N-acetyl-alpha-D-glucosamine 1-phosphate + UTP + H(+) = UDP-N-acetyl-alpha-D-glucosamine + diphosphate [RHEA:13509]
  Cofactors: Mg(2+)
  Location: Cytoplasm
  Evidence for the pathway: by sequence model
